Reaction: H2O + 3-Hydroxybutanoyl-CoA <-> Coenzyme A + 3-Hydroxybutyrate (SABIO-RK)
MetaNetX Reaction: MNXR131476

Homo sapiens: Thiolester hydrolases (EC 3.1.2), ACOT13 (Q9NPJ3). Source: Crystal structure of human thioesterase superfamily member 2 (PMID 16934754).
  - 3-Hydroxybutanoyl-CoA + H2O => Coenzyme A + 3-Hydroxybutyrate; tissue brain; rate law Michaelis-Menten; recombinant; pH 7.5, 25 °C; concentration(3-Hydroxybutanoyl-CoA) 8e-08 M, Km(3-Hydroxybutanoyl-CoA) 0.00011 ± 2e-05 M, kcat 0.18 ± 0.01 s^-1, kcat/Km(3-Hydroxybutanoyl-CoA) 1600 M^-1 s^-1